Pathway: L-lysine biosynthesis via AAA pathway
Organism: Dictyostelium discoideum (Social amoeba)

Class: Amino-acid biosynthesis

Sub-pathway: L-lysine from L-alpha-aminoadipate (fungal route)
Step 2 of 3: Probable saccharopine dehydrogenase [NADP(+), L-glutamate-forming], gene sdh, UniProt Q54NG9, EC 1.5.1.10
  L-saccharopine + NADP(+) + H2O = (S)-2-amino-6-oxohexanoate + L-glutamate + NADPH + H(+) [RHEA:10020]
